Organism: Bacillus subtilis (strain 168)

Member: Endo-1,4-beta-xylanase A, gene xynA (BSU18840), UniProt P18429, EC 3.2.1.8
  Endohydrolysis of (1->4)-beta-D-xylosidic linkages in xylans.
Member: Glucuronoxylanase XynC, gene xynC (BSU18150), UniProt Q45070, EC 3.2.1.136
  Endohydrolysis of (1->4)-beta-D-xylosyl links in some glucuronoarabinoxylans.
  Location: Secreted
Member: Arabinoxylan arabinofuranohydrolase, gene xynD (BSU18160), UniProt Q45071, EC 3.2.1.55
  Hydrolysis of terminal non-reducing alpha-L-arabinofuranoside residues in alpha-L-arabinosides.
  Location: Secreted

Pathway: xylan degradation (glycan degradation) in Bacillus subtilis (strain 168).
